Organism: Campylobacter curvus (strain 525.92)

Sub-pathway: D-glyceraldehyde 3-phosphate from glycerone phosphate
Step 1 of 1: Triosephosphate isomerase, gene tpiA (Ccur92_03700), UniProt A7GWT2, EC 5.3.1.1
  D-glyceraldehyde 3-phosphate = dihydroxyacetone phosphate [RHEA:18585]
  Location: Cytoplasm
  Evidence for the pathway: by sequence model

Sub-pathway: pyruvate from D-glyceraldehyde 3-phosphate
Step 2 of 5: Phosphoglycerate kinase, gene pgk (Ccur92_03690), UniProt A7GWT1, EC 2.7.2.3
  (2R)-3-phosphoglycerate + ATP = (2R)-3-phospho-glyceroyl phosphate + ADP [RHEA:14801]
  Location: Cytoplasm
  Evidence for the pathway: by sequence model
Step 4 of 5: Enolase, gene eno (Ccur92_17130), UniProt A7H0M5, EC 4.2.1.11
  (2R)-2-phosphoglycerate = phosphoenolpyruvate + H2O [RHEA:10164]
  Cofactors: Mg(2+)
  Location: Cytoplasm. Secreted. Cell surface
  Function: Catalyzes the reversible conversion of 2-phosphoglycerate (2-PG) into phosphoenolpyruvate (PEP). It is essential for the degradation of carbohydrates via glycolysis.
  Evidence for the pathway: by sequence model

Pathway: glycolysis (carbohydrate degradation) in Campylobacter curvus (strain 525.92).
